4-nonylphenol
Oncorhynchus clarkii henshawi, Comparative Toxicogenomics Database, MeSH C041594

4-nonylphenol results in decreased expression of:
- CHRM1 (PMID 9827057)
